p16-cyclin D2-CDK4 complex
Homo sapiens, CORUM

p16 binds to preassembled cyclinD-CDK complex in vitro and inhibits their activity without replacing Cyclin D. However, affinity for p16 to the uncomplexed CDK4 is higher.

Functions: mitotic cell cycle; intracellular signal transduction; regulation of cell cycle
Purification: anti bait coimmunoprecipitation
Reference: PMID 7739547

Subunits (3):
- CCND2 (cyclin D2): G1/S-specific cyclin-D2
- CDK4 (cyclin dependent kinase 4): Cyclin-dependent kinase 4
- CDKN2A (cyclin dependent kinase inhibitor 2A): Cyclin-dependent kinase inhibitor 2A
